Octopamine
Rattus norvegicus, Comparative Toxicogenomics Database, MeSH D009655

Octopamine results in increased activity of protein:
- Adrb3 (PMID 10344530)

Effects on cell and tissue processes:
- [Indomethacin affects amine metabolic process] which results in decreased abundance of Octopamine, in Serum (PMID 36868495)
- Adrenergic beta-Antagonists inhibits the reaction [Octopamine results in increased lipid catabolic process], in Adipocytes, White (PMID 10344530)
- Octopamine results in increased lipid catabolic process, in Adipocytes, White (PMID 10344530)
- Octopamine results in increased positive regulation of lipid catabolic process (PMID 15000448)
